# mediator of RNA polymerase II transcription subunit 15, fungi type
KEGG ortholog K15158
Symbol: GAL11, MED15

Functional classification:
KEGG Orthology (KO) > Brite Hierarchies > Protein families: genetic information processing > Transcription machinery
Transcription machinery > Eukaryotic type > RNA polymerase II system > Mediator complex > Tail

Genes in model organisms:
Saccharomyces cerevisiae (budding yeast): GAL11
Schizosaccharomyces pombe (fission yeast): med15

References:
Nair D et al. Mediator and TFIIH govern carboxyl-terminal domain-dependent transcription in yeast extracts. J Biol Chem 280:33739-48 (2005) doi:10.1074/jbc.M506067200
